Candidate Homo sapiens genes, from OCR of the figure and alias matching: STAT3, SH2B1, JAK2, SOCS3, IRS4, GRB2, NPY, AGRP, CRTC1, INSR, PDK1, PTEN, MTOR, KISS1, CARTPT, POMC

Caption: Summary of the major signalling pathways used by the LepRb in the hypothalamus to regulate metabolic and reproductive function. See text for explanatory details. AGRP, agouti-related peptide; Akt is also known as protein kinase B; AMPK, adenosine monophosphate-activated protein kinase; CARTPT, cocaine- and amphetamine-regulated transcript prepropeptide; CREB, cAMP response element binding protein; CRTC, CREB-regulated transcriptional coactivator; ERK, extracellular signal-regulated kinase; FOXO1, forkhead box protein O1; Grb2, growth factor receptor-bound protein 2; InsR, insulin receptor; IRS, insulin receptor substrate; IRS4, insulin receptor substrate 4; JAK2, Janus kinase 2; KISS1, kisspeptin gene; LepRb, long form of the leptin receptor; mTOR, mammalian target of rapamycin; NPY, neuropeptide Y; PDK1, phosphatidylinositol-dependent protein kinase 1; PI3K, phosphoinositide 3-kinase; PIP2, phosphatidylinositol 4,5-biphosphate; PIP3, phosphatidylinositol 3,4,5-triphosphate; POMC, pro-opiomelanocortin; PTEN, phosphatase and tensin homolog deleted on chromosome 10; PTP1B, protein tyrosine phosphatase 1B; PTPe, protein tyrosine phosphatase epsilon; RSK, p90 ribosomal S6 kinase; S6, ribosomal protein S6; S6K, p70 S6 kinase; SHP2, Src homology-2 domain-containing protein tyrosine phosphatase-2; SH2B1, Src homology-2 B adaptor protein 1; SOCS3, suppressor of cytokine signalling 3; STAT3 and STAT5, signal transducer and activator of transcript 3 and 5; TCPTP, T cell protein tyrosine phosphatase. The ‘?’ indicates a pathway for which there is only limited published support.
Paper: Multiple Leptin Signalling Pathways in the Control of Metabolism and Fertility: A Means to Different Ends?. Maggie C. Evans, et al. Int J Mol Sci. 2021 Sep;22(17):9210. PMC8430761, F1
Pathway figure: Multiple Leptin Signalling Pathways in the Control of Metabolism and Fertility: A Means to Different Ends?
